A compound

Properties
- Formula: C19H26O6S
- Exact mass: 382.1450
- Mol weight: 382.47

Reactions
- 3'-Phosphoadenylyl sulfate + 2-Methoxy-17beta-estradiol <=> Adenosine 3',5'-bisphosphate + this compound (R00537, EC 2.8.2.15)

Pathways
- Steroid hormone biosynthesis (map00140)

Classification
- Lipids > ST  Sterol lipids > ST02 Steroids > ST0201 C18 steroids (estrogens) and derivatives
- Lipids > ST  Sterol lipids > ST05 Steroid conjugates > ST0502 Sulfates

This compound is 2-Methoxyestradiol-17beta 3-sulfate.
KEGG compound C08359

Cross-references
- PubChem: 10556
- ChEBI: 1188
- LIPIDMAPS: LMST05020007
- J-GLOBAL: J2.765.948I
